A compound

Properties
* Formula: C17H14Cl2O4
* Exact mass: 352.0269
* Mol weight: 353.19

The compound described above: Bisphenol A bis(chloroformate)
KEGG compound C14346
Also called: 2,2-Bis[p-(chloroformyloxy)phenyl]propane

Cross-references
* CAS: 2024-88-6
* PubChem: 17395346
* ChEBI: 34576
* NIKKAJI: J199.824B
